GMPPB (Homo sapiens): relations recorded in Comparative Toxicogenomics Database
Gene-to-gene relations here were derived automatically, often by joining two papers through a shared chemical. They need not mean that one gene acts on the other.

GMPPB has its expression controlled by INS [PMID 28628672].
GMPPB is affected by 17beta-hydroxy-5alpha-androstan-3-one [PMID 29581250]; 2,2',4,4'-Tetrabromodiphenyl ether [PMID 19095052, 31675489]; 2,4,6-tribromophenol [PMID 31675489]; 2-methylcholine [PMID 21179406]; 2-palmitoylglycerol [PMID 37199045]; 3-isobutyl-1-methyl-7H-xanthine [PMID 28628672]; 4,4'-sulfonyldiphenol [PMID 28628672]; Vincristine [PMID 23649840]; Zinc deficiency [PMID 22171008]; benzo[a]pyrene [PMID 26238291]; bisphenol A [PMID 31675489]; bisphenol F [PMID 34186270]; cadmium atom [PMID 35301059]; cobalt dichloride [PMID 19320972]; copper(II) sulfate [PMID 19549813]; cyclosporin A [PMID 20106945, 25562108, 27989131]; dexamethasone [PMID 28628672]; diazinon [PMID 22964155]; formaldehyde [PMID 23649840]; indometacin [PMID 28628672]; ivermectin [PMID 32959892]; nickel atom [PMID 25583101]; quercetin [PMID 21632981]; tetrahydropalmatine [PMID 20109541]; tunicamycin [PMID 22378314, 29453283].
GMPPB is affected by valproic acid [PMID 17292431, 23179753, 25979313, 28001369].